Reaction catalysed:
- CDP-D-glucose = CDP-4-dehydro-6-deoxy-D-glucose + H2O
Rhea reactions: CDP-D-glucose = CDP-4-dehydro-6-deoxy-D-glucose + H2O (RHEA:17153)
Cofactors recorded on its proteins: NAD(+) (1)
Pathways recorded on its proteins:
- Nucleotide-sugar biosynthesis; CDP-3,6-dideoxy-D-mannose biosynthesis; CDP-3,6-dideoxy-D-mannose from CTP and alpha-D-glucose 1-phosphate (1)
- Bacterial outer membrane biogenesis; LPS O-antigen biosynthesis (1)

Swiss-Prot proteins (1 in 1 organisms):
- Salmonella typhimurium (strain LT2 / SGSC1412 / ATCC 700720): rfbG (P26397)

This is EC 4.2.1.45, CDP-glucose 4,6-dehydratase.
Class: Lyases (EC 4.-.-.-) > Carbon-oxygen lyases (EC 4.2.-.-) > Hydro-lyases (EC 4.2.1.-)
